Cyproheptadine (INN)
KEGG drug D07765
Also called: Ciprovit (TN)

## Properties
- Formula: C21H21N
- Exact mass: 287.1674
- Mol weight: 287.40

## Efficacy
- Antiallergic, H1 receptor antagonist

## Targets
- HRH1
- HTR2
- HTR1

## Pathways of the targets
- Neuroactive ligand-receptor interaction (hsa04080)
- Serotonergic synapse (hsa04726)
- Inflammatory mediator regulation of TRP channels (hsa04750)

## Class
- Anti-allergic agent
- DG01557  Histamine receptor antagonist
- DG01482  Histamine receptor H1 antagonist

## Classification
- Anatomical Therapeutic Chemical (ATC) classification > R RESPIRATORY SYSTEM > R06 ANTIHISTAMINES FOR SYSTEMIC USE > R06A ANTIHISTAMINES FOR SYSTEMIC USE > R06AX Other antihistamines for systemic use > R06AX02 Cyproheptadine
- Drug groups > Anti-allergic agent > DG01557  Histamine receptor antagonist > DG01482  Histamine receptor H1 antagonist > DG01109  Cyproheptadine
- Target-based classification of drugs > G Protein-coupled receptors > Rhodopsin family > Histamine > HRH1
- Target-based classification of drugs > G Protein-coupled receptors > Rhodopsin family > Serotonin > HTR1
- Target-based classification of drugs > G Protein-coupled receptors > Rhodopsin family > Serotonin > HTR2

## Comment
- Same as: C06935
- ATC code: R06AX02
- Chemical structure group: DG01109
- Product (DG01109): D02234<JP/US>

## Cross-references
- CAS: 129-03-3
- PubChem: 51092057
- PDB-CCD: C7H[PDBj]
- LigandBox: D07765
- NIKKAJI: J5.419D
